MNXR200386: reaction in the MetaNetX namespace

Reaction: AMP + an L-glutamyl-[tRNAGlu] = L-glutamyl-5'-AMP + a tRNAGlx
Not balanced or not checked.
Compounds:
- AMP (MNXM728294; chebi:456215), C10H12N5O7P, charge -2, SMILES NC1=NC=NC2=C1N=CN2[C@@H]1O[C@H](COP(=O)([O-])[O-])[C@@H](O)[C@H]1O
- an L-glutamyl-[tRNAGlu] (MNXM731033; metacycM:Charged-GLT-tRNAs), C33H41N12O24P3*, charge -3, SMILES [*]OP(=O)([O-])OC[C@H]1O[C@@H](N2C=CC(N)=NC2=O)[C@H](O)[C@@H]1OP(=O)([O-])OC[C@H]1O[C@@H](N2C=CC(N)=NC2=O)[C@H](O)[C@@H]1OP(=O)([O-])OC[C@H]1O[C@@H](N2C=NC3=C(N)N=CN=C32)[C@H](OC(=O)[C@@H]([NH3+])CCC(=O)[O-])[C@@H]1O
- L-glutamyl-5'-AMP (MNXM747803; chebi:144941), C15H20N6O10P, charge -1, SMILES NC1=NC=NC2=C1N=CN2[C@@H]1O[C@H](COP(=O)([O-])OC(=O)[C@@H]([NH3+])CCC(=O)[O-])[C@@H](O)[C@H]1O
- a tRNAGlx (MNXM7849; metacycM:GLX-tRNAs), C28H34N11O21P3*, charge -3, SMILES [*]OP(=O)([O-])OC[C@H]1O[C@@H](N2C=CC(N)=NC2=O)[C@H](O)[C@@H]1OP(=O)([O-])OC[C@H]1O[C@@H](N2C=CC(N)=NC2=O)[C@H](O)[C@@H]1OP(=O)([O-])OC[C@H]1O[C@@H](N2C=NC3=C(N)N=CN=C32)[C@H](O)[C@@H]1O

The same reaction in each source database:
- MetaCyc RXN-23915: (L-glutamyl)adenylate + a tRNAGlx => an L-glutamyl-[tRNAGlx] + AMP + H+
